urea degradation I

Source: MetaCyc pathway diagram

Processes:
1. H2O + urea + CO2 + ATP => ADP + 2 H+ + urea-1-carboxylate + phosphate
   catalysed by: urea amidolyase (needs or is activated by Mg2+, biotin)
2. H2O + 3 H+ + urea-1-carboxylate => 2 ammonium + 2 CO2
   catalysed by: AtzF; urea amidolyase (needs or is activated by Mg2+)

Identifier: PWY-5703
